4-methylcyclohexanol
Rattus norvegicus, Comparative Toxicogenomics Database, MeSH C035973

Interactions in context:
- UGT2B1 protein results in increased glucuronidation of 4-methylcyclohexanol (PMID 8302279)
